Regulon: L20_leader regulon
Species: Streptococcus uberis 0140J
Database: RegPrecise 3
Biological process: Ribosome biogenesis
Regulator family: RF00558
Regulog: L20_leader - Streptococcaceae
Regulator type: RNA regulatory element
Size: 3 genes in 1 operons
Method: comparative genomics reconstruction; positions are relative to the first gene's start codon

Regulated operons:
Operon infC-rpmI-rplT
  Element: GAGAAAAGTAGAAGT... at -138 (score 79.8)
  infC (SUB0711): Translation initiation factor 3
  rpmI (SUB0712): LSU ribosomal protein L35p
  rplT (SUB0713): LSU ribosomal protein L20p
